A drug

[Properties]
- Formula: C17H26ClNO
- Exact mass: 295.1703
- Mol weight: 295.85

[Efficacy]
- Nootropic, H3 receptor inverse agonist/antagonist

[Targets]
- HRH3

[Pathways of the targets]
- Neuroactive ligand-receptor interaction (hsa04080)

[Metabolism]
- Enzyme: CYP2D6; CYP3A4

[Class]
- Metabolizing enzyme substrate
- DG01644  CYP2D6 substrate
- DG01633  CYP3A/CYP3A4 substrate
- DG02913  CYP3A4 substrate

This drug is Pitolisant (USAN/INN).
KEGG drug D10749
Also called: Wakix (TN); Ozawade (TN)

[Classification]
- Anatomical Therapeutic Chemical (ATC) classification > N NERVOUS SYSTEM > N07 OTHER NERVOUS SYSTEM DRUGS > N07X OTHER NERVOUS SYSTEM DRUGS > N07XX Other nervous system drugs > N07XX11 Pitolisant
- Drug groups > Metabolizing enzyme substrate > DG01644  CYP2D6 substrate > DG03021  Pitolisant
- Drug groups > Metabolizing enzyme substrate > DG01633  CYP3A/CYP3A4 substrate > DG02913  CYP3A4 substrate > DG03021  Pitolisant
- Target-based classification of drugs > G Protein-coupled receptors > Rhodopsin family > Histamine > HRH3
- New drug approvals in Europe [br08329.html] > European public assessment reports (EPAR) authorised medicine
- Drug metabolizing enzymes and transporters [br08309.html] > Drug metabolizing enzymes

[Comment]
- Treatment of narcolepsy
- ATC code: N07XX11
- Chemical structure group: DG03021
- Product (DG03021): D11490<US>

[Cross-references]
- CAS: 362665-56-3
- PubChem: 273220345
